Automatic matches of the figure's words to Homo sapiens gene names (unchecked): IGF1, IGF2, PTEN, PDK1, OGT, RPTOR

Caption: Binding of insulin molecule to insulin receptor leads to auto-phosphorylation of tyrosine residues present on insulin receptor. A phosphatidylinositol-3 kinase (PI3K) is translocated to the cell membrane and activated. As a result, phosphatidylinositol-3,4,5-triphosphate (PIP3) is produced, which recruits Akt. The interaction of PIP3 with the PH domain of Akt induces conformational changes in Akt, thereby exposing the two main phosphorylation sites at T308 and S473. Phosphorylation at T308 and S473 by protein serine/threonine kinase 3′-phosphoinositide-dependent kinase 1 (PDK1) and mTOR Complex 2 (mTORC2) respectively, is required for maximal Akt activation. Activated Akt can have a number of downstream effects such as glucose uptake via GLUT-4, regulation of apoptosis, promotion of cell survival and protein synthesis. PI3K/Akt pathway forms the junction for cross-talk between diabetes and breast cancer. As shown in the figure, increased insulin resistance leads to hyperglycemia and hyperinsulinemia which further leads to breast cancer progression. OGT is overexpressed in both the systems and deregulation of cellular energetics effects GLUT-4 expression causing either insulin resistance (diabetes) or increased insulin sensitivity (breast cancer).
Paper: Model-based in silico analysis of the PI3K/Akt pathway: the elucidation of cross-talk between diabetes and breast cancer. Sammia Rehman, et al. PeerJ. 2018;6:e5917. PMC6265603, F1
Pathway figure: Model-based in silico analysis of the PI3K/Akt pathway: the elucidation of cross-talk between diabetes and breast cancer
